stellatic acid biosynthesis (MetaCyc pathway; reactions matched in BKMS-react)

- dimethylallyltranstransferase (EC 2.5.1.1) [Homo sapiens FDPS, GGPS1; Mus musculus Fdps, Ggps1; Saccharomyces cerevisiae S288C ERG20, BTS1; Arabidopsis thaliana FPS1, FPS2, GGPPS1, GGPPS2, GGPP3, GGPP4, GGPP6, At2g18620, At3g14510, GGPPS9, At3g20160, At3g29430]; (2E,6E)-farnesyl diphosphate synthase (EC 2.5.1.10) [Homo sapiens FDPS, GGPS1; Mus musculus Fdps, Ggps1; Saccharomyces cerevisiae S288C ERG20, BTS1; Escherichia coli K-12 ispA; Arabidopsis thaliana FPS1, FPS2, GGPPS1, GGPPS2, GGPP3, GGPP4, GGPP6, At2g18620, At3g14510, GGPPS9, At3g20160, At3g29430; Bacillus subtilis subsp. subtilis str. 168 ispA]; geranylgeranyl diphosphate synthase (EC 2.5.1.29) [Homo sapiens GGPS1; Mus musculus Ggps1; Saccharomyces cerevisiae S288C BTS1; Arabidopsis thaliana GGPPS1, GGPPS2, GGPP3, GGPP4, GGPP6, At2g18620, At3g14510, GGPPS9, At3g20160, At3g29430, At3g32040, SPS1]: geranyl diphosphate + isopentenyl diphosphate = diphosphate + (2E,6E)-farnesyl diphosphate
   note: natural substrates
   ids: KEGG R02003; MetaCyc FPPSYN-RXN; SABIO-RK 2041; BRENDA BR47562
- dimethylallyltranstransferase (EC 2.5.1.1) [Homo sapiens FDPS, GGPS1; Mus musculus Fdps, Ggps1; Saccharomyces cerevisiae S288C ERG20, BTS1; Arabidopsis thaliana FPS1, FPS2, GGPPS1, GGPPS2, GGPP3, GGPP4, GGPP6, At2g18620, At3g14510, GGPPS9, At3g20160, At3g29430]; (2E,6E)-farnesyl diphosphate synthase (EC 2.5.1.10) [Homo sapiens FDPS, GGPS1; Mus musculus Fdps, Ggps1; Saccharomyces cerevisiae S288C ERG20, BTS1; Escherichia coli K-12 ispA; Arabidopsis thaliana FPS1, FPS2, GGPPS1, GGPPS2, GGPP3, GGPP4, GGPP6, At2g18620, At3g14510, GGPPS9, At3g20160, At3g29430; Bacillus subtilis subsp. subtilis str. 168 ispA]; geranylgeranyl diphosphate synthase (EC 2.5.1.29) [Homo sapiens GGPS1; Mus musculus Ggps1; Saccharomyces cerevisiae S288C BTS1; Arabidopsis thaliana GGPPS1, GGPPS2, GGPP3, GGPP4, GGPP6, At2g18620, At3g14510, GGPPS9, At3g20160, At3g29430, At3g32040, SPS1]; chrysanthemyl diphosphate synthase (EC 2.5.1.67); lavandulyl diphosphate synthase (EC 2.5.1.69): dimethylallyl diphosphate + isopentenyl diphosphate = diphosphate + geranyl diphosphate
   note: natural substrates
   ids: KEGG R01658; MetaCyc GPPSYN-RXN; SABIO-RK 1793; BRENDA BR47563
-  (EC 2.5.1); geranylgeranyl diphosphate synthase (EC 2.5.1.29) [Homo sapiens GGPS1; Mus musculus Ggps1; Saccharomyces cerevisiae S288C BTS1; Arabidopsis thaliana GGPPS1, GGPPS2, GGPP3, GGPP4, GGPP6, At2g18620, At3g14510, GGPPS9, At3g20160, At3g29430, At3g32040, SPS1]: (2E,6E)-farnesyl diphosphate + isopentenyl diphosphate = diphosphate + geranylgeranyl diphosphate
   note: natural substrates
   ids: KEGG R02061,R05555; MetaCyc FARNESYLTRANSTRANSFERASE-RXN,RXN0-5180; SABIO-RK 2078; BRENDA BR47565
- geranylfarnesyl diphosphate synthase (EC 2.5.1.81); trifunctional (all-E)-isoprenyl diphospate synthase (EC 2.5.1.B41): geranylgeranyl diphosphate + isopentenyl diphosphate = (2E,6E,10E,14E)-geranylfarnesyl diphosphate + diphosphate
   note: natural substrates
   ids: KEGG R07475; MetaCyc RXN-8813; BRENDA BR48628
-  (EC 1.14.14): stellata-2,6,19-triene + reduced [NADPH-hemoprotein reductase] + dioxygen = stellatic alcohol + oxidized [NADPH-hemoprotein reductase] + H2O
   note: natural substrates, generic, protein
   ids: MetaCyc RXN-17162
-  (EC 1.14.14): stellatic alcohol + reduced [NADPH-hemoprotein reductase] + dioxygen = stellatic aldehyde + oxidized [NADPH-hemoprotein reductase] + H2O
   note: natural substrates, generic, protein
   ids: MetaCyc RXN-17163
-  (EC 1.14.14): stellatic aldehyde + reduced [NADPH-hemoprotein reductase] + dioxygen = stellatate + oxidized [NADPH-hemoprotein reductase] + H2O + H+
   note: natural substrates, generic, protein
   ids: MetaCyc RXN-17164
- stellata-2,6,19-triene synthase (EC 4.2.3.178): (2E,6E,10E,14E)-geranylfarnesyl diphosphate = stellata-2,6,19-triene + diphosphate
   note: natural substrates
   ids: MetaCyc RXN-17161; BRENDA BR52204
Gene names in square brackets are Swiss-Prot proteins with that EC number.